Pathway: protoporphyrin-IX biosynthesis
Organism: Geotalea daltonii (strain DSM 22248 / JCM 15807 / FRC-32) (Geobacter daltonii)

Class: Porphyrin-containing compound metabolism

Sub-pathway: 5-aminolevulinate from L-glutamyl-tRNA(Glu)
Step 1 of 2: Glutamyl-tRNA reductase, gene hemA (Geob_1300), UniProt B9M417, EC 1.2.1.70
  (S)-4-amino-5-oxopentanoate + tRNA(Glu) + NADP(+) = L-glutamyl-tRNA(Glu) + NADPH + H(+) [RHEA:12344]
  Function: Catalyzes the NADPH-dependent reduction of glutamyl-tRNA(Glu) to glutamate 1-semialdehyde (GSA).
  Evidence for the pathway: by sequence model
Step 2 of 2: Glutamate-1-semialdehyde 2,1-aminomutase, gene hemL (Geob_0461), UniProt B9LZL6, EC 5.4.3.8
  (S)-4-amino-5-oxopentanoate = 5-aminolevulinate [RHEA:14265]
  Cofactors: pyridoxal 5'-phosphate
  Location: Cytoplasm
  Evidence for the pathway: by sequence model

Sub-pathway: coproporphyrinogen-III from 5-aminolevulinate
Step 2 of 4: Porphobilinogen deaminase, gene hemC (Geob_1299), UniProt B9M416, EC 2.5.1.61
  4 porphobilinogen + H2O = hydroxymethylbilane + 4 NH4(+) [RHEA:13185]
  Cofactors: dipyrromethane
  Function: Tetrapolymerization of the monopyrrole PBG into the hydroxymethylbilane pre-uroporphyrinogen in several discrete steps.
  Evidence for the pathway: by sequence model
Step 4 of 4: Uroporphyrinogen decarboxylase, gene hemE (Geob_0015), UniProt B9M7T4, EC 4.1.1.37
  uroporphyrinogen III + 4 H(+) = coproporphyrinogen III + 4 CO2 [RHEA:19865]
  Location: Cytoplasm
  Function: Catalyzes the decarboxylation of four acetate groups of uroporphyrinogen-III to yield coproporphyrinogen-III.
  Evidence for the pathway: by sequence model
